Thermodynamics of the reactions of thiamin-phosphate pyrophosphorylase (EC 2.5.1.3), NIST TECRDB

2-methyl-4-amino-5-hydroxymethylpyrimidine diphosphate(aq) + 4-methyl-5-(2-phosphonoxyethyl)-thiazole(aq) = pyrophosphate(aq) + thiamine monophosphate(aq)
  Leder I.G.; J. Biol. Chem.; 236 3066 (1961). Method: fluorescence and chemical analysis. Buffer: glycine (0.10 mol dm-3).
  - K' 6, T 310.15 K, pH 9.2, rating C